carotenoid-9',10'-cleaving dioxygenase
EC 1.13.11.71
Class: Oxidoreductases > Acting on single donors with incorporation of molecular oxygen (oxygenases) > With incorporation of two atoms of oxygen
Systematic name: all-trans-beta-carotene:oxygen oxidoreductase (9',10'-cleaving)
Also called: BCO2 (gene name); beta-carotene 9',10'-monooxygenase (misleading); all-trans-beta-carotene:O2 oxidoreductase (9',10'-cleaving)

[Reaction]
  all-trans-beta-carotene + O2 = all-trans-10'-apo-beta-carotenal + beta-ionone

[Reactions in KEGG]
  beta-Carotene + Oxygen <=> all-trans-10'-Apo-beta-carotenal + beta-Ionone (R10559)

[Substrates]
  all-trans-beta-carotene; O2

[Products]
  all-trans-10'-apo-beta-carotenal; beta-ionone

[Comment]
  Requires Fe2+. The enzyme catalyses the asymmetric oxidative cleavage of carotenoids. The mammalian enzyme can also cleave all-trans-lycopene.

[Orthologs]
  beta,beta-carotene 9',10'-dioxygenase (BCDO2, K10252): human BCO2

[History]
  EC 1.13.11.71 created 2012

[References]
  Kiefer C et al. Identification and characterization of a mammalian enzyme catalyzing the asymmetric oxidative cleavage of provitamin A. J Biol Chem 276:14110-6 (2001) PMID:11278918
  Lindqvist A et al. Cell type-specific expression of beta-carotene 9',10'-monooxygenase in human tissues. J Histochem Cytochem 53:1403-12 (2005) PMID:15983114
